Organism: Homo sapiens

Regulation collected from pathway and interaction resources:
- SEPTIN12 (Septin-12) inhibits [this gene product] [HINT, IntAct, Lit-BM-17, SIGNOR; PMID 18047794, 25588830, 25775403, 33961781, 26186194]
- ATM (Serine-protein kinase ATM) acts on [this gene product] [SPIKE; PMID 17525332]
- FOXP3 (Forkhead box protein P3) regulates transcription of [this gene product] [HTRIdb; PMID 20554955]
- Binding partners, no direction known: MORN4 [HuRI, IntAct; PMID 25416956, 32296183]; SEPTIN1 [HINT, HPRD, IntAct, SPIKE; PMID 33961781, 16189514, 25416956, 32296183]; SEPTIN2 [BioGRID, HINT, HPRD, InnateDB, IntAct, SPIKE; PMID 17803907, 17229681, 17637674, 24633326, 32910969, 33961781, 34116125, 35271311, 12446710, 16189514, 25416956, 31515488]; SEPTIN3 [HINT, IntAct; PMID 33961781, 35271311, 25416956]; SEPTIN5 [DIP, HINT, IntAct, Lit-BM-17; PMID 18330356, 33961781, 24722188, 25416956, 32814053, 26186194]; SEPTIN7 [HINT, IntAct; PMID 17637674, 24633326, 33961781, 34116125, 35271311, 30021884]; SEPTIN9 [HINT, HPRD, IntAct, SPIKE; PMID 19145258, 26871637, 33961781, 35271311, 12388755, 25416956, 16189514]

Intercellular roles and location: intracellular

Target: SEPTIN6
Identifier: Q14141
Protein name: Septin-6